Mfn2 is responsible for inhibition of the RIG-I/IRF7 pathway and activation of NLRP3 inflammasome in Seneca Valley virus-infected PK-15 cells to promote viral replication
Mfn2 is responsible for inhibition of the RIG-I/IRF7 pathway and activation of NLRP3 inflammasome in Seneca Valley virus-infected PK-15 cells to promote viral replication. HuiDan Deng, et al. Front Immunol. 2022;13:955671. PMC9359100, F7

Schematic diagram of the possible mechanism of Mfn2 antiviral response. Mfn2 promote SVV proliferation mostly via down-regulating RIG-I/IRF7-dependent IFN-λ3 protein expression levels.

Possible Homo sapiens genes, matched automatically to the figure's text: MFN2, IRF7, NLRP3
